Kinetic measurements of one enzymatic reaction
Vitis vinifera: With NAD(+) or NADP(+) as acceptor (EC 1.1.1), VIT_16s0100g00290 (Q1PSI9). Source: L-tartaric acid synthesis from vitamin C in higher plants (PMID 16567629).
  forward direction; rate law Michaelis-Menten; recombinant; pH 8, 30 °C; concentration(L-Idonate) 0 to 0.05 M, concentration(unknown compound) 0.009 mg/ml, concentration(NAD+) 0.00033 M, Km(L-Idonate) 0.0022 M
  reverse direction; rate law Michaelis-Menten; recombinant; pH 8, 30 °C; Km(5-Dehydro-D-gluconate) 0.0125 M, concentration(unknown compound) 0.009 mg/ml, concentration(NADH) 0.00033 M, concentration(5-Dehydro-D-gluconate) 0 to 0.05 M

Reaction: NAD+ + L-Idonate <-> NADH + H+ + 5-Dehydro-D-gluconate (SABIO-RK)